AMP biosynthesis via salvage pathway in Corynebacterium diphtheriae (strain ATCC 700971 / NCTC 13129 / Biotype gravis)

Class: Purine metabolism

Sub-pathway: AMP from ADP
Step 1 of 1: Adenylate kinase, gene adk (DIP0541), UniProt Q6NJ71, EC 2.7.4.3
  AMP + ATP = 2 ADP [RHEA:12973]
  Location: Cytoplasm
  Evidence for the pathway: by sequence model

Sub-pathway: AMP from adenine
Step 1 of 1: Adenine phosphoribosyltransferase, gene apt (DIP1369), UniProt Q6NGY0, EC 2.4.2.7
  AMP + diphosphate = 5-phospho-alpha-D-ribose 1-diphosphate + adenine [RHEA:16609]
  Location: Cytoplasm
  Evidence for the pathway: by sequence model
